MNXR121171: medium-chain acyl-CoA dehydrogenase

Reaction: (2E,5Z)-dodecadienoyl-CoA (MNXM1368550) + a reduced electron-transfer flavoprotein (MNXM2229) = (5Z)-dodecenoyl-CoA (MNXM163970) + an oxidized electron-transfer flavoprotein (MNXM53428)
Not balanced or not checked.
Compounds:
- (2E,5Z)-dodecadienoyl-CoA (MNXM1368550; chebi:232684), C33H50N7O17P3S, charge -4, SMILES CCCCCC/C=C\C/C=C/C(=O)SCCNC(=O)CCNC(=O)[C@H](O)C(C)(C)COP(=O)([O-])OP(=O)([O-])OC[C@H]1O[C@@H](N2C=NC3=C2N=CN=C3N)[C@H](O)[C@@H]1OP(=O)([O-])[O-]
- a reduced electron-transfer flavoprotein (MNXM2229; metacycM:ETF-Reduced), C13H13N4O2*, charge 0, SMILES [*]CN1C2=C(C=C(C)C(C)=C2)NC2=C1NC(=O)NC2=O
- (5Z)-dodecenoyl-CoA (MNXM163970; chebi:230464), C33H52N7O17P3S, charge -4, SMILES CCCCCC/C=C\CCCC(=O)SCCNC(=O)CCNC(=O)[C@H](O)C(C)(C)COP(=O)([O-])OP(=O)([O-])OC[C@H]1O[C@@H](N2C=NC3=C2N=CN=C3N)[C@H](O)[C@@H]1OP(=O)([O-])[O-]
- an oxidized electron-transfer flavoprotein (MNXM53428; metacycM:ETF-Oxidized), C13H10N4O2*, charge -1, SMILES [*]CN1C2=CC(C)=C(C)C=C2N=C2C(=O)[N-]C(=O)N=C21
EC numbers: 1.3.8.7 (medium-chain acyl-CoA dehydrogenase)

The same reaction in each source database:
- MetaCyc RXN-17796: (5Z)-dodecenoyl-CoA + an oxidized electron-transfer flavoprotein + H+ => (2E,5Z)-dodec-2,5-dienoyl-CoA + a reduced electron-transfer flavoprotein
- ModelSEED rxn47726: H+ + ETF-Oxidized + (5Z)-dodec-5-enoyl-CoA = ETF-Reduced + (2E,5Z)-dodecenoyl-CoA
